Reaction: NADH + pentanal = 3-hydroxy-3-methylbut-1-ene + NAD(+)
Not balanced or not checked.
Compounds:
- NADH (MNXM10; chebi:57945), C21H27N7O14P2, charge -2, SMILES NC(=O)C1=CN([C@@H]2O[C@H](COP(=O)([O-])OP(=O)([O-])OC[C@H]3O[C@@H](N4C=NC5=C4N=CN=C5N)[C@H](O)[C@@H]3O)[C@@H](O)[C@H]2O)C=CC1
- pentanal (MNXM730613; chebi:84069), C5H10O, charge 0, SMILES CCCCC=O
- 3-hydroxy-3-methylbut-1-ene (MNXM19337; chebi:132752), C5H10O, charge 0, SMILES C=CC(C)(C)O
- NAD(+) (MNXM8; chebi:57540), C21H26N7O14P2, charge -1, SMILES NC(=O)C1=CC=C[N+]([C@@H]2O[C@H](COP(=O)([O-])OP(=O)([O-])OC[C@H]3O[C@@H](N4C=NC5=C4N=CN=C5N)[C@H](O)[C@@H]3O)[C@@H](O)[C@H]2O)=C1

The same reaction in each source database:
- ModelSEED: NAD + H+ + methylbutenol = NADH + pentanal

Names: alcohol dehydrogenase [NAD(P)+]; ALCOHOL-DEHYDROGENASE-NADP+-RXN.c.metaexp.CPD-13614_CPD-9053_NAD_NADH; alcohol dehydrogenase [NAD(P)]; alcohol:NAD(P)+ oxidoreductase; aldehyde reductase (NADPH/NADH); retinal reductase; alcohol dehydrogenase [NAD(P)(+)]
EC numbers: 1.1.1.71 (alcohol dehydrogenase [NAD(P)(+)])
Source identifiers: ModelSEED rxn35991
MetaNetX MNXR181326
